Proposed mechanisms of the role of FAF1 in hepatic insulin resistance
Fas-Associated Factor 1 Promotes Hepatic Insulin Resistance via JNK Signaling Pathway. Bao Sun, et al. Oxid Med Cell Longev. 2021;2021:3756925. PMC7826235, F7

Text mining of the figure suggests these Homo sapiens genes: MAPK8, MAPK9, MAPK10, IRS1, IRS4, IRS2, AKT2, AKT3, AKT1, GSK3B
